Viral dsRNA:TLR3:TRIF complex (Viral dsRNA:TLR3:TRIF complex [plasma membrane])
Signalling relations curated in SPIKE. Organism: Homo sapiens.
Generated from Reactome Viral_dsRNA_TLR3_TRIF_complex__plasma_membrane_1

Complex with members: TICAM1, TLR3
Member of: Viral dsRNA:TLR3:TRIF:TRAF6:TAK1:TAB1:TAB2 Complex (complex); Viral dsRNA:TLR3:TRIF:TBK1 Complex (complex)